Type: protein
Organism: Homo sapiens

Targets:
[this protein] up-regulates the activity of CDK5RAP2 by phosphorylation at Ser140. PMID 26192437
[this protein] up-regulates the activity of CLIP1 by phosphorylation at Thr1430. PMID 25413345
[this protein] up-regulates the activity of RAB7A by phosphorylation at Ser72. PMID 33459343
[this protein] up-regulates the activity of RAC1 by phosphorylation. PMID 27600824

Regulator: LRRK1
Identifier: Q38SD2
Protein name: Leucine-rich repeat serine/threonine-protein kinase 1